MNXR143002: 4-Amino-4-deoxy-L-arabinose modified core oligosaccharide lipid A (G. metallireducens, variant 2) exchange

Reaction: 4-Amino-4-deoxy-L-arabinose modified core oligosaccharide lipid A (G. metallireducens, variant 2) [side 1] = 4-Amino-4-deoxy-L-arabinose modified core oligosaccharide lipid A (G. metallireducens, variant 2) [side 2]
Mass and charge balanced. Transport between compartments.
Compounds:
- 4-Amino-4-deoxy-L-arabinose modified core oligosaccharide lipid A (G. metallireducens, variant 2) (MNXM147384; biggM:gm2lipa)

The same reaction in each source database:
- BiGG EX_gm2lipa_e (4-Amino-4-deoxy-L-arabinose modified core oligosaccharide lipid A (G. metallireducens, variant 2) exchange): 4-Amino-4-deoxy-L-arabinose modified core oligosaccharide lipid A (G. metallireducens, variant 2) [model boundary] = 4-Amino-4-deoxy-L-arabinose modified core oligosaccharide lipid A (G. metallireducens, variant 2) [extracellular]
